MNXR107759: orcinol,NADH:oxygen oxidoreductase (2-hydroxylating)

Reaction: NADH + H(+) + orcinol + O2 = 2,3,5-trihydroxytoluene + NAD(+) + H2O
Mass and charge balanced.
EC numbers: 1.14.13.6 (orcinol 2-monooxygenase)

The same reaction in each source database:
- KEGG R02830 (orcinol,NADH:oxygen oxidoreductase (2-hydroxylating)): Orcinol + Oxygen + NADH + H+ <=> 2,3,5-Trihydroxytoluene + NAD+ + H2O
- MetaCyc ORCINOL-2-MONOOXYGENASE-RXN: orcinol + dioxygen + NADH + H+ => 2,3,5-trihydroxytoluene + H2O + NAD+
- Rhea 19601: orcinol + NADH + O2 + H(+) = 2,3,5-trihydroxytoluene + NAD(+) + H2O
- ModelSEED rxn02031 (orcinol,NADH:oxygen oxidoreductase (2-hydroxylating); R02830; orcinol 2-monooxygenase; orcinol hydroxylase): NADH + O2 + H+ + Orcinol = H2O + NAD + 2,3,5-Trihydroxytoluene
